mannitol cycle

Source: MetaCyc pathway diagram

Processes:
1. keto-D-fructose => β-D-fructofuranose
2. ATP + β-D-fructofuranose => ADP + F6P + H+
   catalysed by: hexokinase; fructokinase (recombinant) (inhibited by F6P, D-fructose); fructokinase / hexokinase; Mak; fructokinase-Ia (needs or is activated by K+) (inhibited by D-fructose); FruK; fructokinase I; ScrK; hexokinase [chloroplast stroma]; Frk; fructokinase II (inhibited by F6P, D-fructose, ADP); fructokinase I (inhibited by D-fructose, F6P); fructokinase-Ib (needs or is activated by K+) (inhibited by D-fructose); fructokinase-II
3. NADH + F6P + H+ <=> D-mannitol 1-phosphate + NAD+
   catalysed by: MtlD; mannitol-1-phosphate 5-dehydrogenase (inhibited by nitrophenide); MtlD (inhibited by F6P, ATP)
4. H2O + D-mannitol 1-phosphate => D-mannitol + phosphate
   catalysed by: 24323504; HxpA; HxpB; mannose-1-phosphate phosphatase [cytoplasm] (inhibited by EDTA [cytoplasm]); mannitol-1-phosphatase (inhibited by fluoride, diethylpyrocarbonate)
5. NAD+ + D-mannitol <=> H+ + NADH + keto-D-fructose
   catalysed by: D-mannitol dehydrogenase; MtlD; mannitol dehydrogenase

Identifier: PWY-6531
